EC 3.4.22.B32: calpain 12 (BRENDA)
Reaction: broad endopeptidase specificity
Class: Hydrolases > Acting on peptide bonds (peptidases) > Cysteine endopeptidases
Synonyms: Capn12

Boeckmann, B.; Bairoch, A.; Apweiler, R.; Blatter, M.C.; Estreicher, A.; Gasteiger, E.; Martin M.J.; Michoud, K.; O'Donovan, C.; Phan, I.; Pilbout, S.; Schneider, M. The SWISS-PROT protein knowledgebase and its supplement TrEMBL (2003), Nucleic Acids Res., 31, 365-370.
Organisms: Mus musculus
Protein: Capn12 (Q9ER56)
Substrates and products: peptide + H2O -> hydrolyzed peptide
Metals and ions: Ca2+ (calcium-regulated thiol protease)

Strausberg R.L.; Feingold E.A.; Grouse L.H.; Derge J.G.; et al. Generation and initial analysis of more than 15,000 full-length human and mouse cDNA sequences (2002), Proc. Natl. Acad. Sci. USA, 99, 16899-16903.
Organisms: Mus musculus
Protein: Capn12 (Q9ER56)
Source tissue: mammary gland

Dear, T.N.; meier, N.T.; Hunn, M.; Boehm, T. Gene structure, chromosomal localization and expression pattern of Capn12, a new member of the calpain large subunit gene family (2000), Genomics, 68, 152-160.
Organisms: Mus musculus
Protein: Capn12 (Q9ER56)

Ashizawa, K.; Wishart, G.J.; Katayama, S.; Takano, D.; Maeda, M.; Arakawa, E.; Tsuzuki, Y. Effects of calpain and Rho-kinase inhibitors on the acrosome reaction and motility of fowl spermatozoa in vitro (2006), Reproduction, 131, 71-79.
Organisms: Gallus gallus
Source tissue: semen (calpain 12 appears to be involved in the regulation of flagellar movement, but not in that of the acrosome reaction)

Bochner, R.; Samuelov, L.; Sarig, O.; Li, Q.; Adase, C.A.; Isakov, O.; Malchin, N.; Vodo, D.; Shayevitch, R.; Peled, A.; Yu, B.D.; Fainberg, G.; Warshauer, E.; Adir, N.; Erez, N.; Gat, A.; Gottlieb, Y.; Rogers, T.; Pavlovsky, M.; Goldberg, I.; Shomron, N.; Sandilands, A.; Campbell, L.E.; MacCallum, S.; M, M.c. Calpain 12 function revealed through the study of an atypical case of autosomal recessive congenital ichthyosis (2017), J. Invest. Dermatol., 137, 385-393 .
Organisms: Danio rerio, Homo sapiens, Mus musculus
Function: physiological function (knockdown of CAPN12 in three-dimensional human skin models is associated with acanthosis, disorganized epidermal architecture, and downregulation of several differentiation markers, including filaggrin) [Homo sapiens]; physiological function (RNA knockdown of calpain 12 in skin from K14-H2B GFP mice leads to significant hair follicle catagen transformation compared with controls) [Mus musculus]; physiological function (the downregulation of Capn12 expression in zebrafish is associated with abnormal epidermal morphogenesis) [Danio rerio]
Source tissue: epidermis [Mus musculus, Homo sapiens, Danio rerio]; hair follicle (of normal skin) [Homo sapiens]
Application: medicine (in a patient with a paternal missense mutation (c.1511C>A; p.P504Q) and a maternal deletion due to activation of a cryptic splice site in exon 9 of the gene (c.1090_1129del; p.Val364Lysfs*11), filaggrin expression is almost absent in the skin) [Homo sapiens]
Names used: Capn12 [Mus musculus, Homo sapiens, Danio rerio]